Relations between molecules in a Homo sapiens pathway from KEGG.
These relations were computed from reaction records, so a cited paper may support only one of the underlying steps.

- ADPGK catalyses a step that precedes the step catalysed by AGL, GANC, GCK, HK1, HK2, HK3, HKDC1, MGAM, SI; G6PC1 [PMID 8211187]; G6PC2 [PMID 14722102]; PGM1 [PMID 2533352, 4829444, 7902568, 22219026, 22492991, 23168256 and 1 more]; PGM2 [PMID 2533352].
- AGL catalyses a step that precedes the step catalysed by ADPGK [PMID 2961257, 9691087, 22219026, 23168256]; G6PC1, G6PC2, GANC, GBA3, SI; GCK [PMID 1502186, 1545870, 1570017, 1871135, 2961257, 7150652 and 10 more]; HK1 [PMID 1637300, 1871135, 2961257, 7150652, 7655856, 8325892 and 8 more]; HK2 [PMID 1871135, 2177945, 2961257, 7150652, 8325892, 8786021 and 7 more]; HK3 [PMID 1871135, 2961257, 7150652, 8325892, 8786021, 9493266 and 6 more]; HKDC1 [PMID 1871135, 2961257, 7150652, 8325892, 8786021, 9493266 and 5 more]; MGAM [PMID 2961257, 4743896]; PYGM [PMID 2961257, 3466902].
- ENPP1 catalyses a step that precedes the step catalysed by PGM1, PGM2 [PMID 4829444]; PGM2L1.
- G6PC1 catalyses a step that precedes the step catalysed by ADPGK [PMID 8211187]; AGL, GANC, GCK, HK1, HK2, HK3, HKDC1, MGAM, PGM1, PGM2, SI; G6PC2 [PMID 8211187, 8384451, 8407995, 9497333, 10078553, 11297555 and 5 more].
- G6PC2 catalyses a step that precedes the step catalysed by ADPGK [PMID 14722102]; AGL, GANC, GCK, HK1, HK2, HK3, HKDC1, MGAM, PGM1, PGM2, SI; G6PC1 [PMID 8211187, 8384451, 8407995, 9497333, 10078553, 11297555 and 5 more].
- GANC catalyses a step that precedes the step catalysed by ADPGK, AGL, G6PC1, G6PC2, GBA3, MGAM, SI; GCK [PMID 8325892]; HK1 [PMID 1637300, 7018580, 12370436]; HK2 [PMID 2177945, 7018580, 12370436, 21177945]; HK3 [PMID 7018580, 12370436, 21072205]; HKDC1 [PMID 7018580, 12370436].
- GBA3 catalyses a step that precedes the step catalysed by ADPGK [PMID 11389701, 11784319, 12594539, 20728381, 22219026, 23168256]; AGL, G6PC1, G6PC2, GANC, MGAM, SI, UGT1A1, UGT1A10, UGT1A3, UGT1A4, UGT1A5, UGT1A6, UGT1A7, UGT1A8, UGT1A9, UGT2A1, UGT2A2, UGT2A3, UGT2B10, UGT2B11, UGT2B15, UGT2B17, UGT2B28, UGT2B4, UGT2B7; GCK [PMID 1502186, 1545870, 1570017, 1871135, 7150652, 8325892 and 12 more]; HK1 [PMID 1637300, 1871135, 7150652, 7655856, 8325892, 8786021 and 10 more]; HK2 [PMID 1871135, 2177945, 7150652, 8325892, 8786021, 9493266 and 9 more]; HK3 [PMID 1871135, 7150652, 8325892, 8786021, 9493266, 11389701 and 8 more]; HKDC1 [PMID 1871135, 7150652, 8325892, 8786021, 9493266, 11389701 and 7 more].
- GCK catalyses a step that precedes the step catalysed by ADPGK, AGL, G6PC1, G6PC2, GANC, HK1, HK2, HK3, HKDC1, MGAM, SI; PGM1 [PMID 1871135, 2533352, 4829444, 7150652, 7902568, 8325892 and 8 more]; PGM2 [PMID 2533352, 8325892].
- Each of GUSB, GYS2 catalyses a step that precedes the step catalysed by UGT1A1, UGT1A10, UGT1A3, UGT1A4, UGT1A5, UGT1A6, UGT1A7, UGT1A8, UGT1A9, UGT2A1, UGT2A2, UGT2A3, UGT2B10, UGT2B11, UGT2B15, UGT2B17, UGT2B28, UGT2B4, UGT2B7.
- HK1 catalyses a step that precedes the step catalysed by ADPGK, AGL, G6PC1, G6PC2, GANC, GCK, HK2, HK3, HKDC1, MGAM, SI; PGM1 [PMID 1637300, 1871135, 2533352, 4829444, 7150652, 7902568 and 9 more]; PGM2 [PMID 1637300, 2533352, 4829444].
- HK2 catalyses a step that precedes the step catalysed by ADPGK, AGL, G6PC1, G6PC2, GANC, GCK, HK1, HK3, HKDC1, MGAM, SI; PGM1 [PMID 1871135, 2177945, 2533352, 4829444, 7150652, 7902568 and 10 more]; PGM2 [PMID 2177945, 2533352, 4829444, 21177945].
- HK3 catalyses a step that precedes the step catalysed by ADPGK, AGL, G6PC1, G6PC2, GANC, GCK, HK1, HK2, HKDC1, MGAM, SI; PGM1 [PMID 1871135, 2533352, 4829444, 7150652, 7902568, 8325892 and 9 more]; PGM2 [PMID 2533352, 4829444, 21072205].
- HKDC1 catalyses a step that precedes the step catalysed by ADPGK, AGL, G6PC1, G6PC2, GANC, GCK, HK1, HK2, HK3, MGAM, SI; PGM1 [PMID 1871135, 2533352, 4829444, 7150652, 7902568, 8325892 and 8 more]; PGM2 [PMID 2533352, 4829444].
- MGAM catalyses a step that precedes the step catalysed by ADPGK, HKDC1 [PMID 4743896, 6814909]; AGL, G6PC1, G6PC2, GANC; GCK [PMID 4743896, 6814909, 8325892]; HK1 [PMID 1637300, 4743896, 6814909]; HK2 [PMID 2177945, 4743896, 6814909, 21177945]; HK3 [PMID 4743896, 6814909, 21072205]; SI [PMID 1256470, 3897250, 5849827, 8609217, 10903344, 11340066 and 4 more].
- NUDT14 catalyses a step that precedes the step catalysed by PGM1, PGM2, PGM2L1.
- Each of PGM1, PGM2 catalyses a step that precedes the step catalysed by ADPGK, GCK, HK1, HK2, HK3, HKDC1; G6PC1 [PMID 2533352, 8211187]; G6PC2 [PMID 2533352, 14722102]; PGM2L1 [PMID 2533352].
- PYGM catalyses a step that precedes the step catalysed by AGL [PMID 2961257, 3466902]; GANC; PGM1, PGM2 [PMID 2533352, 3346228, 3466902, 4829444]; PGM2L1 [PMID 3466902].
- SI catalyses a step that precedes the step catalysed by ADPGK, HKDC1 [PMID 807575]; AGL, G6PC1, G6PC2, GANC, GBA3; GCK [PMID 807575, 8325892]; HK1 [PMID 807575, 1637300]; HK2 [PMID 807575, 2177945, 21177945]; HK3 [PMID 807575, 21072205]; MGAM [PMID 807575, 3143729, 3897250, 9446624, 12547908].
- TREH catalyses a step that precedes the step catalysed by AGL, GANC, GBA3, GCK, HK1, HK2, HK3, HKDC1.
- UGDH catalyses a step that precedes the step catalysed by UGT1A10, UGT1A6, UGT1A9, UGT2B15 [PMID 11714888, 15044486, 16696573, 21666065, 23462933]; UGT1A1 [PMID 1339448, 2229315, 2627761, 3090812, 3988241, 7263841 and 18 more]; UGT1A3 [PMID 11950779, 15044486, 18294823, 19794410, 22555810, 23580084 and 3 more]; UGT1A4 [PMID 1898728, 12433823, 14570768]; UGT1A5, UGT1A7, UGT2A1, UGT2A2, UGT2A3, UGT2B10, UGT2B28, UGT2B4, UXS1; UGT1A8 [PMID 17875670]; UGT2B11 [PMID 1352209, 2249376, 8301571, 12433823, 14570768, 14680362]; UGT2B17, UGT2B7 [PMID 15044486, 25800201, 31701669].
- Each of UGT1A1, UGT1A10, UGT1A3, UGT1A4, UGT1A5, UGT1A6, UGT1A7, UGT1A8, UGT1A9, UGT2A1, UGT2A2, UGT2A3, UGT2B10, UGT2B11, UGT2B15, UGT2B17, UGT2B28, UGT2B4, UGT2B7 catalyses a step that precedes the step catalysed by GUSB, UXS1.
- Glucuronide is consumed under control of GUSB, UGT1A1, UGT1A10, UGT1A3, UGT1A4, UGT1A5, UGT1A6, UGT1A7, UGT1A8, UGT1A9, UGT2A1, UGT2A2, UGT2A3, UGT2B10, UGT2B11, UGT2B15, UGT2B17, UGT2B28, UGT2B4, UGT2B7.
- Each of Cellobiose, D-glucoside is consumed under control of GBA3.
- Each of Maltose, Glucose, amylose is consumed under control of AGL, GANC.
- UDP-D-glucose is consumed under control of ENPP1, NUDT14, UGDH; GYS2 [PMID 17478001].
- Each of D-Glucuronic acid, alcohol is consumed under control of GUSB.
- UDPglucose is consumed under control of ENPP1, GYS2, NUDT14, UGDH.
- 3-phospho-D-glyceroyl dihydrogen phosphate is consumed under control of PGM2L1.
- beta-D-fructofuranose 6-phosphate is consumed under control of HK1, HK2, HK3, HKDC1.
- alpha,alpha-trehalose is consumed under control of TREH [PMID 1697585, 3227291, 4737205, 5104075, 6466686, 9427547 and 1 more].
- UDP-alpha-D-glucuronic acid is consumed under control of UGT1A1, UGT1A10, UGT1A3, UGT1A4, UGT1A5, UGT1A6, UGT1A7, UGT1A8, UGT1A9, UGT2A1, UGT2A2, UGT2A3, UGT2B10, UGT2B11, UGT2B15, UGT2B17, UGT2B28, UGT2B4, UGT2B7, UXS1.
- UDP is consumed under control of UGT1A1, UGT1A10, UGT1A3, UGT1A4, UGT1A5, UGT1A6, UGT1A7, UGT1A8, UGT1A9, UGT2A1, UGT2A2, UGT2A3, UGT2B10, UGT2B11, UGT2B15, UGT2B17, UGT2B28, UGT2B4, UGT2B7.
- alpha-D-glucose 6-phosphate is consumed under control of ADPGK, G6PC1, G6PC2, GCK, HK1, HK2, HK3, HKDC1, PGM1, PGM2.
- alpha-D-glucose is consumed under control of ADPGK [PMID 22219026, 23168256]; AGL, G6PC1, G6PC2, GANC, MGAM, SI; GCK [PMID 1502186, 1545870, 1570017, 1871135, 7150652, 8325892 and 8 more]; HK1 [PMID 1871135, 7150652, 7655856, 8325892, 8786021, 9493266 and 5 more]; HK2, HK3, HKDC1 [PMID 1871135, 7150652, 8325892, 8786021, 9493266, 11780755 and 3 more].
- sucrose is consumed under control of GANC; SI [PMID 807575, 1560017, 3143729, 3800897, 3897250, 16329100 and 1 more].
- phosphoric acid is consumed under control of PYGM.
- starch is consumed under control of AGL, PYGM.
- isomaltose is consumed under control of SI [PMID 807575, 3800897, 3897250, 7906143, 16329100, 20356844].
- beta-D-fructofuranose is consumed under control of GANC, HK1, HK2, HK3, HKDC1, SI.
- dextrin is consumed under control of AMY1A, AMY1B, AMY1C, AMY2A, AMY2B.
- alpha-D-glucose 1-phosphate is consumed under control of PGM1, PGM2, PGM2L1.
- Glucuronide is used to produce D-Glucuronic acid, UDP-alpha-D-glucuronic acid, alcohol.
- Cellobiose is used to produce beta-D-glucose.
- Maltose is used to produce Glucose, alpha-D-glucose, amylose.
- Each of UDP-D-glucose, UDPglucose is used to produce UDP, UDP-alpha-D-glucuronic acid, alpha-D-glucose 1-phosphate, uridine 5'-monophosphate.
- Glucose is used to produce Maltose.
- Each of D-Glucuronic acid, alcohol is used to produce Glucuronide.
- 3-phospho-D-glyceroyl dihydrogen phosphate is used to produce 3-phospho-D-glyceric acid, alpha-D-glucose 1,6-bisphosphate.
- beta-D-fructofuranose 6-phosphate is used to produce ATP, beta-D-fructofuranose.
- alpha,alpha-trehalose is used to produce Glucose.
- UDP-alpha-D-glucuronic acid is used to produce Glucuronide, UDP, UDP-alpha-D-xylose.
- UDP is used to produce UDP-alpha-D-glucuronic acid.
- alpha-D-glucose 6-phosphate is used to produce ATP, alpha-D-glucose, alpha-D-glucose 1-phosphate.
- alpha-D-glucose is used to produce Maltose, alpha-D-glucose 6-phosphate, starch, sucrose.
- sucrose is used to produce alpha-D-glucose [PMID 807575, 3800897, 3897250]; beta-D-fructofuranose.
- phosphoric acid is used to produce alpha-D-glucose 1-phosphate, amylose.
- starch is used to produce alpha-D-glucose, alpha-D-glucose 1-phosphate, amylose.
- amylose is used to produce Maltose, starch.
- isomaltose is used to produce Glucose; alpha-D-glucose [PMID 3800897, 3897250, 7906143, 20356844].
- beta-D-fructofuranose is used to produce beta-D-fructofuranose 6-phosphate, sucrose.
- alpha-D-glucose 1-phosphate is used to produce 3-phospho-D-glyceric acid, alpha-D-glucose 1,6-bisphosphate, alpha-D-glucose 6-phosphate.
- D-glucoside is used to produce alpha-D-glucose.
- Each of ADPGK, GCK controls production of alpha-D-glucose, alpha-D-glucose 6-phosphate.
- AGL controls production of Glucose, Maltose, amylose, starch; alpha-D-glucose [PMID 2961257, 9691087].
- Each of AMY1A, AMY1B, AMY1C, AMY2A, AMY2B controls production of dextrin.
- Each of ENPP1, NUDT14 controls production of alpha-D-glucose 1-phosphate, uridine 5'-monophosphate.
- Each of G6PC1, G6PC2 controls production of alpha-D-glucose 6-phosphate; alpha-D-glucose [PMID 7573034, 8211187, 11879177, 12093795, 12965222, 14718531 and 3 more].
- GANC controls production of Glucose, Maltose, alpha-D-glucose, amylose, beta-D-fructofuranose, sucrose.
- GBA3 controls production of beta-D-glucose; alpha-D-glucose [PMID 11784319, 12594539, 20728381].
- GUSB controls production of D-Glucuronic acid, Glucuronide, alcohol.
- GYS2 controls production of UDP.
- Each of HK1, HK2, HK3, HKDC1 controls production of alpha-D-glucose, alpha-D-glucose 6-phosphate, beta-D-fructofuranose, beta-D-fructofuranose 6-phosphate.
- MGAM controls production of alpha-D-glucose [PMID 3897250, 12547908].
- Each of PGM1, PGM2 controls production of alpha-D-glucose 1-phosphate, alpha-D-glucose 6-phosphate.
- PGM2L1 controls production of 3-phospho-D-glyceric acid, alpha-D-glucose 1,6-bisphosphate.
- PYGM controls production of alpha-D-glucose 1-phosphate, amylose.
- SI controls production of Glucose, sucrose; alpha-D-glucose [PMID 807575, 3800897, 3897250, 7906143, 9446624, 12547908 and 1 more]; beta-D-fructofuranose [PMID 807575].
- TREH controls production of Glucose.
- UGDH controls production of UDP-alpha-D-glucuronic acid.
- UGT1A1 controls production of Glucuronide, UDP-alpha-D-glucuronic acid; UDP [PMID 1339448, 3082969, 4639028, 6654901, 6796486, 8027054 and 2 more].
- UGT1A10 controls production of Glucuronide, UDP-alpha-D-glucuronic acid; UDP [PMID 18052085, 19545173, 27556486].
- Each of UGT1A3, UGT1A9 controls production of Glucuronide, UDP-alpha-D-glucuronic acid; UDP [PMID 8687483, 12433823, 14570768, 15135306, 16258079].
- UGT1A4 controls production of Glucuronide, UDP-alpha-D-glucuronic acid; UDP [PMID 1339448, 3082969, 4639028, 6654901, 6796486, 8027054 and 5 more].
- Each of UGT1A5, UGT1A7, UGT1A8, UGT2A1, UGT2A2, UGT2A3, UGT2B10, UGT2B11, UGT2B15, UGT2B17, UGT2B28, UGT2B4, UGT2B7 controls production of Glucuronide, UDP-alpha-D-glucuronic acid; UDP [PMID 8687483, 16258079].
- UGT1A6 controls production of Glucuronide, UDP-alpha-D-glucuronic acid; UDP [PMID 3705620, 8687483, 16258079, 17482904].
- UXS1 controls production of UDP-alpha-D-xylose.
- Glucuronide reacts with UDP.
- Glucose reacts with alpha-D-glucose, amylose.
- D-Glucuronic acid reacts with alcohol.
- 3-phospho-D-glyceroyl dihydrogen phosphate reacts with alpha-D-glucose 1-phosphate.
- beta-D-fructofuranose 6-phosphate reacts with ADP.
- ADP reacts with alpha-D-glucose 6-phosphate.
- alpha-D-glucose reacts with amylose, beta-D-fructofuranose, phosphoric acid.
- phosphoric acid reacts with starch.

Genes (48): ADPGK, AGL, AMY1A, AMY1B, AMY1C, AMY2A, AMY2B, ENPP1, G6PC1, G6PC2, GANC, GBA3, GCK, GUSB, GYS2, HK1, HK2, HK3, HKDC1, MGAM, NUDT14, PGM1, PGM2, PGM2L1, PYGM, SI, TREH, UGDH, UGT1A1, UGT1A10, UGT1A3, UGT1A4, UGT1A5, UGT1A6, UGT1A7, UGT1A8, UGT1A9, UGT2A1, UGT2A2, UGT2A3, UGT2B10, UGT2B11, UGT2B15, UGT2B17, UGT2B28, UGT2B4, UGT2B7, UXS1
Small molecules (31): 3-phospho-D-glyceric acid; 3-phospho-D-glyceroyl dihydrogen phosphate; ADP; ATP; Cellobiose; D-Glucuronic acid; D-glucoside; Glucose; Glucuronide; Maltose; UDP; UDP-D-glucose; UDP-alpha-D-glucuronic acid; UDP-alpha-D-xylose; UDPglucose; alcohol; alpha,alpha-trehalose; alpha-D-glucose; alpha-D-glucose 1,6-bisphosphate; alpha-D-glucose 1-phosphate; alpha-D-glucose 6-phosphate; amylose; beta-D-fructofuranose; beta-D-fructofuranose 6-phosphate; beta-D-glucose; dextrin; isomaltose; phosphoric acid; starch; sucrose; uridine 5'-monophosphate

Pathway: Starch and sucrose metabolism
Linked maps: Ascorbate and aldarate metabolism; Glycolysis / Gluconeogenesis; Pentose and glucuronate interconversions; Retinol metabolism